# CSC
Type: synthetic organic

Targets:
A1 receptor [Adora1] (antagonist, selective; pKi 4.5; rat; PMID 8496902)
A2A receptor [Adora2a] (antagonist, selective; pKi 7.3; rat; PMID 8496902)
A2B receptor [Adora2b] (antagonist, selective; pKi 5.1; rat)
A3 receptor [Adora3] (antagonist, selective; pKi 5.0; rat; PMID 8022403)